Structure of an NDR/LATS Kinase–Mob Complex Reveals a Novel Kinase–Coactivator System and Substrate Docking Mechanism
The Structure of an NDR/LATS Kinase–Mob Complex Reveals a Novel Kinase–Coactivator System and Substrate Docking Mechanism. Gergő Gógl, et al. PLoS Biol. 2015 May;13(5):e1002146. PMC4428629, F1

Left: A metazoan hippo pathway in which a LATS–Mob1 complex is activated by MST/hippo kinases and inhibits the Yki/YAP transcriptional coactivator, based on research from Drosophila and mammalian cells. Right: Budding yeast have two distinct hippo pathways, the mitotic exit network (MEN), in which the LATS-related Dbf2 or Dbf20 kinase in complex with Mob1 controls mitotic exit and cytokinesis, and the RAM network, in which the NDR-related Cbk1 kinase in complex with Mob2 controls cell separation and morphogenesis.

Possible Homo sapiens genes, matched automatically to the figure's text: GCK, KIT, MOB2, ACE2
